Set: GAETA_ALLOPOLYPLOID/PARENT-MIX1200_PERGENEVAR_DN
Species: Arabidopsis thaliana
Database: PlantGSEA
Description: Down-regulated genes that were nonadditively expressed in allopolyploid line 1200 relative to the 1:1 parent mix--parentmix_1200_FDR_PerGeneVar (Dataset S2 PubmedID:19274085)

Background Studies in resynthesized Brassica napus allopolyploids indicate that homoeologous chromosome exchanges in advanced generations (S5:6) alter gene expression through the loss and doubling of homoeologous genes within the rearrangements. Rearrangements may also indirectly affect global gene expression if homoeologous copies of gene regulators within rearrangements have differential affects on the transcription of genes in networks. Methodology/Principal Findings We utilized Arabidopsis 70mer oligonucleotide microarrays for exploring gene expression in three resynthesized B. napus lineages at the S0:1 and S5:6 generations as well as their diploid progenitors B. rapa and B. oleracea. Differential gene expression between the progenitors and additive (midparent) expression in the allopolyploids were tested. The S5:6 lines differed in the number of genetic rearrangements, allowing us to test if the number of genes displaying nonadditive expression was related to the number of rearrangements. Estimates using per-gene and common variance ANOVA models indicated that 6¨C15% of 26,107 genes were differentially expressed between the progenitors. Individual allopolyploids showed nonadditive expression for 1.6¨C32% of all genes. Less than 0.3% of genes displayed nonadditive expression in all S0:1 lines and 0.1¨C0.2% were nonadditive among all S5:6 lines. Differentially expressed genes in the polyploids were over-represented by genes differential between the progenitors. The total number of differentially expressed genes was correlated with the number of genetic changes in S5:6 lines under the common variance model; however, there was no relationship using a per-gene variance model, and many genes showed nonadditive expression in S0:1 lines. Conclusions/Significance Few genes reproducibly demonstrated nonadditive expression among lineages, suggesting few changes resulted from a general response to polyploidization. Furthermore, our microarray analysis did not provide strong evidence that homoeologous rearrangements were a determinant of genome-wide nonadditive gene expression. In light of the inherent limitations of the Arabidopsis microarray to measure gene expression in polyploid Brassicas, further studies are warranted
Authors: Liming Lai and Xijin Ge
Collection: Literature

Genes (263):
ABCB28, ACA11, ACC1, AGL13, AOR, APRR2, AT1G01980, AT1G02830, AT1G03650, AT1G05730, AT1G09490, AT1G13990, AT1G20800, AT1G22290, AT1G22860, AT1G23950, AT1G25230, AT1G29040, AT1G30670, AT1G31490, AT1G34500, AT1G47570, AT1G49475, AT1G50630, AT1G51370,
AT1G52620, AT1G61100, AT1G61795, AT1G62870, AT1G63130, AT1G63640, AT1G66940, AT1G67880, AT1G68280, AT1G69800, AT1G72740, AT1G75180, AT1G76920, AT1G77810, AT2G04790, AT2G05410, AT2G15000, AT2G18210, AT2G18840, AT2G19550, AT2G19980, AT2G20550, AT2G21630, AT2G25780, AT2G27240,
AT2G30695, AT2G35360, AT2G36480, AT2G37230, AT2G37600, AT2G37800, AT2G39210, AT2G41640, AT2G43220, AT2G43690, AT2G45600, AT3G02930, AT3G03140, AT3G03400, AT3G06130, AT3G09510, AT3G12390, AT3G17230, AT3G20220, AT3G22010, AT3G22050, AT3G22230, AT3G25480, AT3G25670, AT3G26630,
AT3G43970, AT3G46630, AT3G47540, AT3G47980, AT3G48630, AT3G49160, AT3G50590, AT3G51090, AT3G51150, AT3G51500, AT3G52680, AT3G53600, AT3G53640, AT3G57110, AT3G62180, AT4G00610, AT4G01180, AT4G01600, AT4G02920, AT4G03470, AT4G04690, AT4G04760, AT4G08140, AT4G09300, AT4G10420,
AT4G10950, AT4G12580, AT4G14170, AT4G14370, AT4G14530, AT4G15430, AT4G16140, AT4G17200, AT4G17910, AT4G18380, AT4G18940, AT4G21500, AT4G22090, AT4G25020, AT4G25330, AT4G27720, AT4G29100, AT4G29950, AT4G36600, AT4G37530, AT5G02540, AT5G05370, AT5G06570, AT5G06740, AT5G07790,
AT5G11400, AT5G12000, AT5G15200, AT5G15940, AT5G22670, AT5G26010, AT5G35930, AT5G36130, AT5G39910, AT5G41980, AT5G45000, AT5G46090, AT5G46970, AT5G47900, AT5G50510, AT5G50710, AT5G52220, AT5G52450, AT5G58575, AT5G59670, AT5G60160, AT5G60610, AT5G62080, AT5G65170, AT5G66420,
AT5G67150, BAG3, BAM1, BEL10, BG5, bHLH39, BPS2, BSM, bZIP6, BZIP61, CAND1, Cand6, Cand8, CAT3, cpHsc70-2, CSP41A, CXE20, CYCA1;2, CYCB2;1, CYP710A1, CYP71A24, CYP71B36, DAA1, DABB1, DCP2,
DEG7, DER1, DOF2, DPBF2, DTX1, EIF3A, ELF7, EMB2757, EMB2770, ERD9, FAP3, FIB1, FLR1, FTIP1, FUS3, GAUT4, GCP1, GGP1, GLP4, GLR2.1, GR-RBP5, GRV2, GSTU2, Hop1, IRX15-L,
J8, LGT8, LHCB4.2, LPPepsilon2, LSU1, MEE3, MEE32, MEE39, MGT4, MPK12, MVP1, MYB26, NAC073, NADK1, NAKR1, NCRK, NHX3, NIP1, NIP4;2, NPC2, NRPB11, NUA, P4H5, PAB8, PAO2,
PDF1, PERK3, PGLCT, PGRL1B, PRP2, PSRP6, RABC2A, RABH1c, RBL10, RHD4, RLP42, ROPGEF4, RPL10B, rps15ae, RPS9, RUS5, SBT4.12, SCPL11, scpl46, SCY1, SGR2, SHM2, STP6, STP7, TED7,
TMN6, TPS21, TPS7, UBC10, UBP2, UBP27, UBP3, UFO, UMAMIT7, VPS11, WDR55, WNK4, XT2
